ID1: pathway-derived functional interactions
Reactome functional interaction network. Organism: Homo sapiens.

- ID1 is acted on by [expression control] BCL11A, BHLHE40, CEBPB, CTCF, EP300, FOSL2, FOXA1, FOXA2, HNF4A, JUN, JUND, KAT2A, MAFF, MYC, NANOG, NFKB1, NR3C1, RAD21, RXRA, SIN3A, SMARCA4, SP1, STAT1, STAT3, TAF1, TAF7, TAL1, TCF12, TCF7L2, TFAP2A, TFAP2C.
- ID1 is functionally linked, without direction, to [same complex, same reaction, shared input] ETS2.